# enoyl-[acyl-carrier protein] reductase II
KEGG ortholog K02371
Symbol: fabK
EC: 1.3.1.9

Reactions catalysed:
- Acyl-[acyl-carrier protein] + NAD+ <=> trans-2,3-Dehydroacyl-[acyl-carrier protein] + NADH + H+ (R01403)
- Butyryl-[acp] + NAD+ <=> But-2-enoyl-[acyl-carrier protein] + NADH + H+ (R04429)
- Dodecanoyl-[acyl-carrier protein] + NAD+ <=> trans-Dodec-2-enoyl-[acp] + NADH + H+ (R04724)
- Hexanoyl-[acp] + NAD+ <=> trans-Hex-2-enoyl-[acp] + NADH + H+ (R04955)
- Octanoyl-[acp] + NAD+ <=> trans-Oct-2-enoyl-[acp] + NADH + H+ (R04958)
- Decanoyl-[acp] + NAD+ <=> trans-Dec-2-enoyl-[acp] + NADH + H+ (R04961)
- Tetradecanoyl-[acp] + NAD+ <=> trans-Tetradec-2-enoyl-[acp] + NADH + H+ (R04966)
- Hexadecanoyl-[acp] + NAD+ <=> trans-Hexadec-2-enoyl-[acp] + NADH + H+ (R04969)
- (2E)-Octadecenoyl-[acp] + NADH + H+ <=> Octadecanoyl-[acyl-carrier protein] + NAD+ (R07765)

Pathways:
- Fatty acid biosynthesis (map00061)
- Metabolic pathways (map01100)
- Fatty acid metabolism (map01212)

Modules:
- Fatty acid biosynthesis, elongation (M00083)

Functional classification:
- KEGG Orthology (KO) > Brite Hierarchies > Protein families: metabolism > Lipid biosynthesis proteins
- Enzymes > 1. Oxidoreductases > 1.3  Acting on the CH-CH group of donors > 1.3.1  With NAD+ or NADP+ as acceptor > 1.3.1.9  enoyl-[acyl-carrier-protein] reductase (NADH)
- Lipid biosynthesis proteins > Fatty acid synthase > Component type

Cross-references:
- COG: COG2070
- GO: 0004318

References:
- Marrakchi H et al. Characterization of Streptococcus pneumoniae enoyl-(acyl-carrier protein) reductase (FabK). Biochem J 370:1055-62 (2003) doi:10.1042/BJ20021699
